Ortholog: TetR/AcrR family transcriptional regulator, repressor for neighboring sulfatase
KEGG ortholog K22295

[Functional classification]
* KEGG Orthology (KO) > Brite Hierarchies > Protein families: genetic information processing > Transcription factors
* Transcription factors > Prokaryotic type > Helix-turn-helix > TetR/AcrR family

[Genes in model organisms]
* Mycobacterium tuberculosis H37Rv: Rv3405c

[Cross-references]
* COG: COG1309

[References]
* Neres J et al. 2-Carboxyquinoxalines kill mycobacterium tuberculosis through noncovalent inhibition of DprE1. ACS Chem Biol 10:705-14 (2015) doi:10.1021/cb5007163
